Gm2a (MGI:MGI:95762)
GO-CAM causal activity model. Organism: Mus musculus.

Annotated activities:
- Gm2a has beta-N-acetylhexosaminidase activity; occurs in metanephros [PMID 9584189]
- Gm2a has beta-N-acetylhexosaminidase activity; occurs in brain [PMID 9584189]
- Gm2a has beta-N-acetylhexosaminidase activity; occurs in liver [PMID 9584189]
- Gm2a has beta-N-acetylhexosaminidase activity; occurs in spinal cord [PMID 9584189]
- Gm2a has beta-N-acetylhexosaminidase activity; occurs in spleen [PMID 9584189]
- Gm2a has enzyme activator activity; input Hexa; occurs in testis [PMID 7980537]
- Gm2a has enzyme activator activity; input Hexa; occurs in spleen [PMID 7980537]
- Gm2a has enzyme activator activity; input Hexa; occurs in brain [PMID 7980537]
- Gm2a has enzyme activator activity; input Hexa; occurs in liver [PMID 7980537]
- Gm2a has enzyme activator activity; input Hexb; occurs in spleen [PMID 7980537]
- Gm2a has enzyme activator activity; input Hexb; occurs in metanephros [PMID 7980537]
- Gm2a has enzyme activator activity; input Hexa; occurs in metanephros [PMID 7980537]
- Gm2a has enzyme activator activity; input Hexb; occurs in epididymis [PMID 7980537]
- Gm2a has enzyme activator activity; input Hexb; occurs in brain [PMID 7980537]
- Gm2a has enzyme activator activity; input Hexb; occurs in liver [PMID 7980537]
- Gm2a has enzyme activator activity; input Hexa; occurs in epididymis [PMID 7980537]
- Gm2a has enzyme activator activity; input Hexb; occurs in testis [PMID 7980537]
- Gm2a acts causally upstream of or within ganglioside catabolic process (occurs in brain) [PMID 9223328]
- Gm2a acts causally upstream of or within lipid storage (occurs in glial cell; occurs in cerebellum molecular layer) [PMID 9223328]
- Gm2a acts causally upstream of or within learning or memory [PMID 9223328]
- Gm2a acts causally upstream of or within lipid storage (occurs in cerebellum granule cell layer; occurs in glial cell) [PMID 9223328]
- Gm2a acts causally upstream of or within neuromuscular process controlling balance [PMID 9223328]
- Gm2a acts causally upstream of or within lipid storage (occurs in cerebral cortex; occurs in pyramidal neuron) [PMID 9223328]
- Gm2a acts causally upstream of or within lipid storage (occurs in cerebellum Purkinje cell layer; occurs in Purkinje cell) [PMID 9223328]
- Gm2a acts causally upstream of or within nervous system process [PMID 9223328]
- Gm2a acts causally upstream of or within oligosaccharide catabolic process [PMID 9584189]
- Gm2a acts causally upstream of or within lipid storage (occurs in CNS neuron (sensu Vertebrata); occurs in cerebellum granule cell layer) [PMID 9223328]
Other statements:
- Gm2a (located in mitochondrion (part of brain)) [PMID 14651853]
- Gm2a (located in mitochondrion (part of heart)) [PMID 14651853]
- Gm2a (located in mitochondrion (part of liver)) [PMID 14651853]
- Gm2a (located in mitochondrion (part of metanephros)) [PMID 14651853]